Complex mechanism of FASIS and (B) GPR40 receptor part
The Pancreatic β-Cell: The Perfect Redox System. Petr Ježek, et al. Antioxidants (Basel). 2021 Feb;10(2):197. PMC7912581, F8

(A) Complex mechanism of FASIS and (B) GPR40 receptor part. FASIS is predominantly mediated by the GPR40 receptor. There are controversies over whether FAs bound to serum albumin and those cleaved by lipoprotein lipase can be transported into β-cells by FA transporter CD36 under fasting conditions. Such FA transport and cleavage of triglycerides (TG) to monoacylglycerols (MAG) and FA, however, take place when postprandial chylomicrons reach the rich capillaries of the pancreatic islets. MAG subsequently activates the metabotropic receptor GPR119, while long-chain FAs activate GPR40. The activations of both receptors lead to CaV-mediated action potential spikes and concomitant pulsatile insulin secretion. The canonical GPR119 signaling and biased GPR40 signaling leads to cAMP activation of the PKA and EPAC2 pathways with all the consequences described in the legends to and . Our in vitro and in vivo experiments with mice (unpublished) demonstrated that approximately 2/3 of the GPR40 response is given by the amplifying mechanism due to the mitochondrial phospholipase iPLA2γ/PNPLA8, similarly as in INS-1E cells []. The phospholipase iPLA2γ is directly activated by the elevated H2O2 in the mitochondrial matrix and cleaves both saturated and unsaturated FAs from the phospholipids of mitochondrial membranes. The cleaved free FAs diffuse up to the plasma membrane, where they activate GPR40. FASIS in iPLA2γ knockout mice or its isolated islets yields 30% insulin in the 1st fast phase of insulin secretion, compared to wt mice (Holendová et al., unpublished). This supports the existence of such an acute mechanism in vivo. Besides the GPR40 pathway, a portion of FASIS still results from FA β-oxidation, with a similar mechanism as was described for ketoacids (see the legend). The difference lies in the several reaction turns during β-oxidation and a higher yield of FADH2/QH2 and AcCoA (and, of course ATP) from a single FA molecule. Theoretically, the stimulation of incretin receptors and PKA (and other kinase) pathways should also contribute to an amplification of responses to FAs. Nevertheless, the fraction of this contribution should be small due to a nearly overwhelming contribution of GPR40 and GPR119. Moreover, when FAs stimulate insulin secretion together with high glucose, the contribution of the so-called triglyceride/FA cycle, alternatively termed the glycerol-3-phosphate fatty acid cycle (G3P/FA cycle), also amplifies insulin secretion. This is provided by creating more ligands for the GPR40 and GPR119 receptor and by additional DAG signaling.

Candidate Homo sapiens genes, from OCR of the figure and alias matching: TRPC3, TRPC1, STIM1, NOX4, SIRT3, MAG, GPR119, TRPM5, TRPM4, GIP, PYY, VIP, KY, TRPM2, TG, SNAR-E, ORAI1
